MNXR180403: Non-Cyclic Electron Transport Chain

Reaction: 8 hn (MNXM162292) [side 1] + 2 NADP(+) (MNXM5) [side 2] + 2 H2O (WATER) [side 2] = O2 (MNXM735438) [side 2] + 2 NADPH (MNXM738702) [side 2]
Not balanced or not checked. Transport between compartments.
Compounds:
- hn (MNXM162292; keggC:C00205)
- NADP(+) (MNXM5; chebi:58349), C21H25N7O17P3, charge -3, SMILES NC(=O)C1=CC=C[N+]([C@@H]2O[C@H](COP(=O)([O-])OP(=O)([O-])OC[C@H]3O[C@@H](N4C=NC5=C4N=CN=C5N)[C@H](OP(=O)([O-])[O-])[C@@H]3O)[C@@H](O)[C@H]2O)=C1
- H2O (WATER; mnx:WATER), H2O, charge 0, SMILES [H]O[H]
- O2 (MNXM735438; chebi:15379), O2, charge 0, SMILES O=O
- NADPH (MNXM738702; chebi:57783), C21H26N7O17P3, charge -4, SMILES NC(=O)C1=CN([C@@H]2O[C@H](COP(=O)([O-])OP(=O)([O-])OC[C@H]3O[C@@H](N4C=NC5=C4N=CN=C5N)[C@H](OP(=O)([O-])[O-])[C@@H]3O)[C@@H](O)[C@H]2O)C=CC1

The same reaction in each source database:
- ModelSEED rxn33886 (Non-Cyclic Electron Transport Chain; JM_Cre_156): H2O [inside] + NADP [inside] + 4 hn [outside] = NADPH [inside] + 0.5 O2 [inside] + H+ [inside]
